Organism: Schizosaccharomyces pombe
Source: Gene Ontology annotations (PomBase)

Activated targets (3):
- mfm1 (SPAPB8E5.05), M-factor precursor Mfm1: target of DNA-binding transcription activator activity, RNA polymerase II-specific, direct assay, PMID 9233811; target of positive regulation of transcription by RNA polymerase II, mutant phenotype, PMID 8196631
- mfm2 (SPAC513.03), M-factor precursor Mfm2: target of positive regulation of transcription by RNA polymerase II, mutant phenotype, PMID 8196631
- mfm3 (SPBPJ4664.03), M-factor precursor Mfm3: target of positive regulation of transcription by RNA polymerase II, mutant phenotype, PMID 8196631

Regulon: mat1-Mc regulon
Regulator gene: SPBC23G7.09, M-specific transcription factor Mc
